Gluconeogenesis in Campylobacter curvus (strain 525.92)

Class: Carbohydrate biosynthesis

Member: Fructose-1,6-bisphosphatase class 1, gene fbp (Ccur92_06140), UniProt A7GXH6, EC 3.1.3.11
  beta-D-fructose 1,6-bisphosphate + H2O = beta-D-fructose 6-phosphate + phosphate [RHEA:11064]
  Cofactors: Mg(2+)
  Location: Cytoplasm
  Evidence for the pathway: by sequence model
Member: Triosephosphate isomerase, gene tpiA (Ccur92_03700), UniProt A7GWT2, EC 5.3.1.1
  D-glyceraldehyde 3-phosphate = dihydroxyacetone phosphate [RHEA:18585]
  Location: Cytoplasm
  Function: Involved in the gluconeogenesis. Catalyzes stereospecifically the conversion of dihydroxyacetone phosphate (DHAP) to D-glyceraldehyde-3-phosphate (G3P).
  Evidence for the pathway: by sequence model
